Cell cycle proteins as promising targets in cancer therapy
Cell cycle proteins as promising targets in cancer therapy. Tobias Otto, et al. Nat Rev Cancer. ;17(2):93-115. PMC5345933, F2a

a: Entry into the cell cycle is typically induced in response to mitogenic signals that activate signalling pathways such as the RAS pathway. These pathways eventually impinge on transcriptions factors such as MYC, AP-1 or β-catenin and lead to induction of a number of cell cycle proteins including D-type cyclins. Formation of active complexes of D-type cyclins and cyclin-dependent kinases (CDKs) 4 and 6 drives phosphorylation of the RB (retinoblastoma) protein and is antagonized by the INK4 family (p16INK4A and p15INK4B) in response to senescence-inducing or growth-inhibitory signals, such as the transforming growth factor β (TGFβ). Upon RB phosphorylation, E2F transcription factors are able to activate transcription of a plethora of S phase-promoting genes, including cyclins E1 and E2. Cyclin E-CDK2 complexes are kept inactive by interaction with inhibitors p27KIP1 and p21CIP1 that are regulated by growth-inhibitory signals and the p53-dependent G1 DNA damage checkpoint. Activation of cyclin E-CDK2 involves several mechanisms including the sequestration of p27KIP1 and p21CIP1 by cyclin D-CDK4/6 complexes, and phosphorylation of p27KIP1 by cyclin E-CDK2 kinase. Active cyclin E-CDK2 complexes further phosphorylate RB, as well as many other targets culminating in S phase entry.b: During G2 phase, the MuvB complex associates with the transcription factor FOXM1 and binds promoters containing cell cycle genes homology region (CHR) elements, thereby inducing transcription of genes required for entry into and progression through mitosis (M phase), including B-type cyclins. Activation of cyclin B-CDK1 kinase requires phosphorylation of CDK1 at Thr-161 by the cyclin H-CDK7 complex (CAK, CDK-activating kinase) as well as dephosphorylation of Thr-14 and Tyr-15 on CDK1 by cell division cycle 25 (CDC25) family phosphatases, the latter process being antagonized by protein kinases MYT1 and WEE1. Activation of CDK1 is prevented in response to activation of the CHK1-dependent G2 DNA damage checkpoint. Upon recovery from DNA damage, Polo-like kinase 1 (PLK1) is essential to re-activate CDK1. Activation of cyclin A/B-CDK1 complexes is required and sufficient for entry into mitosis. Red and blue ovals denote positive and negative regulators of cell cycle transitions, respectively.AKT, v-akt murine thymoma viral oncogene homolog (kinase); AP-1, activator protein 1; ATM, ataxia telangiectasia mutated (kinase); ATR, ataxia telangiectasia and Rad3 related (kinase); CHK, checkpoint kinase; DHFR, dihydrofolate reductase; DREAM, multiprotein complex consisting of p107/p130, E2F4/E2F5, DP1 and MuvB; ERK, extracellular signal-regulated kinase; FOXM1, forkhead box M1; FOXO, forkhead box O; GSK3β, glycogen synthase kinase 3 beta; MEK, mitogen-activated protein kinase kinase; MCMs, minichromosome maintenance complex component proteins (DNA helicases); MuvB, synthetic multivulva class B complex; PI3K, phosphatidylinositol-4,5-bisphosphate 3-kinase; SMAD, SMAD family of transcription factors.

Automatic matches of the figure's words to Homo sapiens gene names (unchecked): FOS, CCND1, CCND3, CCNE2, TGFB3, JUNB, AKR1C2, DHFR, FOSB, DLK1, JUN, E2F3, E2F4, CCND2, CCNE1, GPR162, AKT3, AKT1, AKT2, E2F7, FOSL2, MAP2K1, MAP2K2, MYC, JUND, FOSL1, ATM, CTNNB1, PIK3CA, CDK2, CDK4, FOXO1, FOXO3, GSK3A, BRAF, HRAS, KRAS, NRAS, SMAD4, TGFB2, TGFB1, E2F8, E2F1, MAPK1, MAPK3, CHEK2, E2F2, RAF1, ARAF, PIK3R4, TP53, E2F5, E2F6, PIK3R5, CCNA2, PIK3CB, PIK3CD, PIK3R3, PIK3R6, PIK3CG
